Organism: Moritella sp. PE36
Source: RegPrecise 3
Regulator type: Transcription factor
Regulation mode: repressor
Size: 5 genes in 2 operons
Method: comparative genomics reconstruction; positions are relative to the first gene's start codon

Regulated operons:
Operon bioA
  Site: AGGTCAACC-(15)-GGTTTACAA at -32 (score 8.3)
  bioA (PE36_13022): Adenosylmethionine-8-amino-7-oxononanoate aminotransferase (EC 2.6.1.62)
Operon bioB-bioF-bioC-bioD
  Site: TTGTAAACC-(15)-GGTTGACCT at -92 (score 8.3)
  bioB (PE36_13017): Biotin synthase (EC 2.8.1.6)
  bioF (PE36_13012): 8-amino-7-oxononanoate synthase (EC 2.3.1.47)
  bioC (PE36_13007): Biotin synthesis protein bioC
  bioD (PE36_13002): Dethiobiotin synthetase (EC 6.3.3.3)

Regulon: BirA regulon
Biological process: Biotin biosynthesis
Effector: Biotin
Regulator family: BirA
Regulator locus tag: PE36_16705
Regulog: BirA - Psychromonadaceae/Aeromonadales
